6-Oxo-2-hydroxy-7-(4'-chlorophenyl)-3,8,8-trichloroocta-2E,4E,7E- trienoate (cpd04049) in ModelSEED biochemistry

formula C14H7Cl4O4, charge -1, mass 379.0; SMILES O=C(/C=C/C(Cl)=C(\O)C(=O)[O-])C(=C(Cl)Cl)c1ccc(Cl)cc1; InChIKey UTGDEXKGRFRGPM-HFACTSAFSA-M

Synonyms: 6-Oxo-2-hydroxy-7-(4'-chlorophenyl)-3,8,8-trichloroocta-2E,4E,7E-trienoate

KEGG C06645

Formed in:
- O2 + 1,1-Dichloro-2-(dihydroxy-4'-chlorophenyl)-2-(4'- chlorophenyl)ethylene => H+ + 6-Oxo-2-hydroxy-7-(4'-chlorophenyl)-3,8,8-trichloroocta-2E,4E,7E- trienoate (rxn03569, EC 1.13.11.-)
Consumed in:
- H2O + Cl- + 6-Oxo-2-hydroxy-7-(4'-chlorophenyl)-3,8,8-trichloroocta-2E,4E,7E- trienoate <=> 2-(4'-Chlorophenyl)-3,3-dichloropropenoate + 2-Hydroxy-3-chloropenta-2,4-dienoate (rxn03664, EC 3.7.1.-)
- H2O + 6-Oxo-2-hydroxy-7-(4'-chlorophenyl)-3,8,8-trichloroocta-2E,4E,7E- trienoate => H+ + 2-(4'-Chlorophenyl)-3,3-dichloropropenoate + 2-Hydroxy-3-chloropenta-2,4-dienoate (rxn06905, EC 3.7.1.-)